MNXR158166: Homogentisate transport in via proton symport periplam

Reaction: PMF (MNXM01) [side 1] + homogentisate (MNXM345) [side 1] = PMF (MNXM01) [side 2] + homogentisate (MNXM345) [side 2]
Mass and charge balanced. Transport between compartments.
Compounds:
- PMF (MNXM01; mnx:PMF), H, charge 1, SMILES [H+]
- homogentisate (MNXM345; chebi:16169), C8H7O4, charge -1, SMILES O=C([O-])CC1=CC(O)=CC=C1O

The same reaction in each source database:
- BiGG HGENTISt2pp (Homogentisate transport in via proton symport periplam): H+ [cytosol] + Homogentisate C8H7O4 [cytosol] = H+ [periplasm] + Homogentisate C8H7O4 [periplasm]
